Category: Adherens junction
Organism: Homo sapiens
Source: UniProt location, location

Members (78):
- ABI2, ADAM10, ADAM15, AFDN, AHI1, AJAP1, AJM1, APC, ARHGAP24, ARVCF, CAMSAP3, CCDC85A, CCDC85B, CCDC85C, CDH1, CDH2, CDH5, CEACAM1, CTNNA1, CTNNA2, CTNNB1, CTNND1, CTNND2, CXADR, CYTH1, CYTH2, CYTH3, DLL1, EFNB2, EHD4, EPB41L5, EPHA4, ESAM, FMN1, FRMD4A, FRMD4B, FRMD5, JCAD, JUP, KIFC3, KLHL24, LIMD1, MPP3, MPP7, NECTIN1, NECTIN3, NECTIN4, NEXN, NIBAN2, NPHP1
- PACSIN2, PALS1, PARD3, PDZD11, PGM5, PIP5K1C, PKP3, PLEKHA7, PPP1R9B, PTPRK, SCRIB, SDCBP, SH3BP1, SHROOM3, SORBS1, SSX2IP, SYNM, TBCD, TJP2, TMEM204, TMEM47, TNK2, TRPV4, TSPAN33, VCL, VEZT, WTIP, XIRP1